Nucleotide Salvage Pathways in Shewanella oneidensis MR-1
Subsystem of OptFlux repository model iSO783, a genome-scale metabolic model of Shewanella oneidensis MR-1. It holds 85 reactions and 36 genes.

1. adenylate kinase (ADK1), EC 2.7.4.3
   AMP + ATP <=> 2 ADP  (cytosol)
   Genes: SO2018

2. guanylate kinase aMPgTP (ADK3), EC 2.7.4.8
   AMP + GTP <=> ADP + GDP  (cytosol)
   Genes: SO2018

3. adentylate kinase ITP (ADK4)
   AMP + ITP <=> ADP + IDP  (cytosol)
   Genes: SO2018

4. adenylate cyclase (ADNCYC), EC 4.6.1.1
   ATP => cAMP + Diphosphate  (cytosol)
   Genes: SO4312 or SO1329 or SO3778

5. bis 5 nucleosyl tetraphosphatase (AP4AH), EC 3.6.1.41
   P1 P4 Bis 5 adenosyl tetraphosphate + H2O => 2 ADP + 2 H  (cytosol)
   Genes: SO3641

6. Ap5A hydrolase (AP5AH), EC 3.6.1.61
   P1 P5 Bis 5 adenosyl pentaphosphate + H2O => ADP + ATP + 2 H  (cytosol)
   Genes: SO3641

7. cytidylate kinase CMP (CYTK1), EC 2.7.4.14
   ATP + CMP <=> ADP + CDP  (cytosol)
   Genes: SO2403

8. nucleoside diphosphate kinase ATPCDP (NDPK3), EC 2.7.4.6
   ATP + CDP <=> ADP + CTP  (cytosol)
   Genes: SO2274

9. Nucleoside triphosphate pyrophosphorylase ctp (NTPP4), EC 3.6.1.65, 3.6.1.8, 3.6.1.9
   CTP + H2O => CMP + H + Diphosphate  (cytosol)
   Genes: SO3442

10. ribonucleoside triphosphate reductase CTP (RNTR3), EC 1.17.4.2
   CTP + Reduced thioredoxin => dCTP + H2O + Oxidized thioredoxin  (cytosol)
   Genes: SO2834

11. dCTP deaminase (DCTPD), EC 3.5.4.13
   dCTP + H + H2O => dUTP + Ammonium  (cytosol)
   Genes: SO2616

12. dUTP diphosphatase (DUTPDP), EC 3.6.1.23
   dUTP + H2O => dUMP + H + Diphosphate  (cytosol)
   Genes: SO4250

13. 5 nucleotidase dUMP (NTD1), EC 3.1.3.5
   dUMP + H2O => Deoxyuridine + Phosphate  (cytosol)
   Genes: SO2001

14. deoxyuridine kinase ATPDeoxyuridine (DURIK1), EC 2.7.1.145, 2.7.1.21
   ATP + Deoxyuridine => ADP + dUMP + H  (cytosol)
   Genes: SO3140

15. thymidylate synthase (TMDS), EC 2.1.1.45
   dUMP + 5 10 Methylenetetrahydrofolate => 7 8 Dihydrofolate + dTMP  (cytosol)
   Genes: SO1335

16. dTMP kinase (DTMPK), EC 2.7.4.9
   ATP + dTMP <=> ADP + dTDP  (cytosol)
   Genes: SO2613

17. nucleoside diphosphate kinase ATPdTDP (NDPK4), EC 2.7.4.6
   ATP + dTDP <=> ADP + dTTP  (cytosol)
   Genes: SO2274

18. Nucleoside triphosphate pyrophosphorylase dttp (NTPP7), EC 3.6.1.19, 3.6.1.9
   dTTP + H2O => dTMP + H + Diphosphate  (cytosol)
   Genes: SO3442

19. 5 nucleotidase dTMP (NTD5), EC 3.1.3.5
   dTMP + H2O => Phosphate + Thymidine  (cytosol)
   Genes: SO2001

20. thymidine kinase ATPthymidine (TMDK1), EC 2.7.1.21
   ATP + Thymidine => ADP + dTMP + H  (cytosol)
   Genes: SO3140

21. thymidine phosphorylase (TMDPP), EC 2.4.2.4
   Phosphate + Thymidine <=> 2 Deoxy D ribose 1 phosphate + Thymine  (cytosol)
   Genes: SO1218

22. purine nucleoside phosphatase deoxyuridine (DURIPP), EC 2.4.2.2
   Deoxyuridine + Phosphate <=> 2 Deoxy D ribose 1 phosphate + Uracil  (cytosol)
   Genes: SO1218

23. purine nucleoside phosphorylase Deoxyadenosine (PUNP2), EC 2.4.2.1
   Deoxyadenosine + Phosphate <=> 2 Deoxy D ribose 1 phosphate + Adenine  (cytosol)
   Genes: SO1221 or SO0092 or SO2719

24. purine nucleoside phosphorylase Deoxyguanosine (PUNP4), EC 2.4.2.1
   Deoxyguanosine + Phosphate <=> 2 Deoxy D ribose 1 phosphate + Guanine  (cytosol)
   Genes: SO1221 or SO0092 or SO2719

25. purine nucleoside phosphorylase Deoxyinosine (PUNP6), EC 2.4.2.1
   Deoxyinosine + Phosphate <=> 2 Deoxy D ribose 1 phosphate + Hypoxanthine  (cytosol)
   Genes: SO1221 or SO2719 or SO0092

26. hypoxanthine phosphoribosyltransferase Hypoxanthine (HXPRT), EC 2.4.2.8
   Hypoxanthine + 5 Phospho alpha D ribose 1 diphosphate => IMP + Diphosphate  (cytosol)
   Genes: SO3803 or SO0807

27. 5 nucleotidase IMP (NTD11), EC 3.1.3.5
   H2O + IMP => Inosine + Phosphate  (cytosol)
   Genes: SO2001

28. inosine kinase (INSK), EC 2.7.1.73
   ATP + Inosine => ADP + H + IMP  (cytosol)
   Genes: SO2020

29. purine nucleoside phosphorylase Inosine (PUNP5), EC 2.4.2.1
   Inosine + Phosphate <=> Hypoxanthine + alpha D Ribose 1 phosphate  (cytosol)
   Genes: SO1221 or SO2719 or SO0092

30. purine nucleoside phosphorylase Adenosine (PUNP1), EC 2.4.2.1
   Adenosine + Phosphate <=> Adenine + alpha D Ribose 1 phosphate  (cytosol)
   Genes: SO1221 or SO0092 or SO2719

31. adenine phosphoribosyltransferase (ADPT), EC 2.4.2.7
   Adenine + 5 Phospho alpha D ribose 1 diphosphate => AMP + Diphosphate  (cytosol)
   Genes: SO2012

32. purine nucleoside phosphorylase Guanosine (PUNP3), EC 2.4.2.1
   Guanosine + Phosphate <=> Guanine + alpha D Ribose 1 phosphate  (cytosol)
   Genes: SO1221 or SO0092 or SO2719

33. guanine phosphoribosyltransferase (GUAPRT), EC 2.4.2.22, 2.4.2.7, 2.4.2.8
   Guanine + 5 Phospho alpha D ribose 1 diphosphate => GMP + Diphosphate  (cytosol)
   Genes: SO3803 or SO0807

34. guanylate kinase GMPATP (GK1), EC 2.7.4.8
   ATP + GMP <=> ADP + GDP  (cytosol)
   Genes: SO0361

35. 5 nucleotidase GMP (NTD9), EC 3.1.3.5
   GMP + H2O => Guanosine + Phosphate  (cytosol)
   Genes: SO2001

36. guanosine kinase (GSNK), EC 2.7.1.73
   ATP + Guanosine => ADP + GMP + H  (cytosol)
   Genes: SO2020

37. purine nucleoside phosphorylase Xanthosine (PUNP7), EC 2.4.2.1
   Phosphate + Xanthosine <=> alpha D Ribose 1 phosphate + Xanthine  (cytosol)
   Genes: SO1221 or SO2719 or SO0092

38. pyrimidine nucleoside phosphorylase uracil (PYNP2), EC 2.4.2.2
   Phosphate + Uridine <=> alpha D Ribose 1 phosphate + Uracil  (cytosol)
   Genes: SO4133 or SO4297

39. uracil phosphoribosyltransferase (UPPRT), EC 2.4.2.9
   5 Phospho alpha D ribose 1 diphosphate + Uracil => Diphosphate + UMP  (cytosol)
   Genes: SO2759

40. 5 nucleotidase UMP (NTD2), EC 3.1.3.5
   H2O + UMP => Phosphate + Uridine  (cytosol)
   Genes: SO2001

41. uridine kinase ATPUridine (URIK1), EC 2.7.1.48
   ATP + Uridine => ADP + H + UMP  (cytosol)
   Genes: SO2617

42. UMP kinase (UMPK), EC 2.7.4.14, 2.7.4.22, 2.7.4.4
   ATP + UMP <=> ADP + UDP  (cytosol)
   Genes: SO2403 or SO1631

43. uridine kinase GTPUridine (URIK2), EC 2.7.1.48
   GTP + Uridine => GDP + H + UMP  (cytosol)
   Genes: SO2617

44. uridine kinase ITPUridine (URIK3), EC 2.7.1.48
   ITP + Uridine => H + IDP + UMP  (cytosol)
   Genes: SO2617

45. uridylate kinase dUMP (URIDK2)
   ATP + dUMP => ADP + dUDP  (cytosol)
   Genes: SO2613

46. nucleoside diphosphate kinase ATPdUDP (NDPK6), EC 2.7.4.6
   ATP + dUDP <=> ADP + dUTP  (cytosol)
   Genes: SO2274

47. uridylate kinase dUMP (URIDK3), EC 2.7.4.4
   ATP + dUMP <=> ADP + dUDP  (cytosol)
   Genes: SO1631

48. nucleoside diphosphate kinase ATPdCDP (NDPK7), EC 2.7.4.6
   ATP + dCDP <=> ADP + dCTP  (cytosol)
   Genes: SO2274

49. dCTP diphosphatase (NTPP3), EC 3.6.1.12
   dCTP + H2O => dCMP + H + Diphosphate  (cytosol)
   Genes: SO3442

50. cytidylate kinase dCMP (CYTK2), EC 2.7.4.14
   ATP + dCMP <=> ADP + dCDP  (cytosol)
   Genes: SO2403

51. 5 nucleotidase dCMP (NTD3), EC 3.1.3.5
   dCMP + H2O => Deoxycytidine + Phosphate  (cytosol)
   Genes: SO2001

52. deoxycytidine deaminase (DCYTD), EC 3.5.4.14
   Deoxycytidine + H + H2O => Deoxyuridine + Ammonium  (cytosol)
   Genes: SO2791

53. ribonucleoside diphosphate reductase CDP (RNDR3), EC 1.17.4.1
   CDP + Reduced thioredoxin => dCDP + H2O + Oxidized thioredoxin  (cytosol)
   Genes: SO2415 and SO2416

54. Gp4G hydrolase (GP4GH)
   P1 P4 Bis 5 guanosyl tetraphosphate + H2O => 2 GDP + 2 H  (cytosol)
   Genes: SO3641

55. GTP diphosphokinase (GTPDPK), EC 2.7.6.5
   ATP + GTP => AMP + Guanosine 3 diphosphate 5 triphosphate + H  (cytosol)
   Genes: SO3455

56. nucleoside diphosphate kinase ATPGDP (NDPK1), EC 2.7.4.6
   ATP + GDP <=> ADP + GTP  (cytosol)
   Genes: SO2274

57. nucleoside diphosphate kinase ATPUDP (NDPK2), EC 2.7.4.6
   ATP + UDP <=> ADP + UTP  (cytosol)
   Genes: SO2274

58. Nucleoside triphosphate pyrophosphorylase utp (NTPP8), EC 3.6.1.8, 3.6.1.9
   H2O + UTP => H + Diphosphate + UMP  (cytosol)
   Genes: SO3442

59. ribonucleoside triphosphate reductase UTP (RNTR4), EC 1.17.4.2
   Reduced thioredoxin + UTP => dUTP + H2O + Oxidized thioredoxin  (cytosol)
   Genes: SO2834

60. 5 nucleotidase XMP (NTD10), EC 3.1.3.5
   H2O + Xanthosine 5 phosphate => Phosphate + Xanthosine  (cytosol)
   Genes: SO2001

61. 5 nucleotidase CMP (NTD4), EC 3.1.3.5
   CMP + H2O => Cytidine + Phosphate  (cytosol)
   Genes: SO2001

62. cytidine deaminase (CYTD), EC 3.5.4.5
   Cytidine + H + H2O => Ammonium + Uridine  (cytosol)
   Genes: SO2791

63. cytidine kinase ATP (CYTDK1), EC 2.7.1.213, 2.7.1.48
   ATP + Cytidine => ADP + CMP + H  (cytosol)
   Genes: SO2617

64. cytidine kinase GTP (CYTDK2), EC 2.7.1.213, 2.7.1.48
   Cytidine + GTP => CMP + GDP + H  (cytosol)
   Genes: SO2617

65. cytidine kinase ITP (CYTDK3)
   Cytidine + ITP => CMP + H + IDP  (cytosol)
   Genes: SO2617

66. 5 nucleotidase AMP (NTD7), EC 3.1.3.5
   AMP + H2O => Adenosine + Phosphate  (cytosol)
   Genes: SO2001

67. Adenosine deaminase (ADA), EC 3.5.4.4
   Adenosine + H + H2O => Inosine + Ammonium  (cytosol)
   Genes: SO4731

68. adenosine kinase (ADNK1), EC 2.7.1.20
   Adenosine + ATP => ADP + AMP + H  (cytosol)
   Genes: SO2018

69. Nucleoside triphosphate pyrophosphorylase gtp (NTPP2), EC 3.6.1.-, 3.6.1.8, 3.6.1.9
   GTP + H2O => GMP + H + Diphosphate  (cytosol)
   Genes: SO0410 or SO3442

70. Nucleoside triphosphate pyrophosphorylase atp (NTPP6), EC 3.6.1.8, 3.6.1.9
   ATP + H2O => AMP + H + Diphosphate  (cytosol)
   Genes: SO3442

71. ribonucleoside diphosphate reductase ADP (RNDR1), EC 1.17.4.1
   ADP + Reduced thioredoxin => dADP + H2O + Oxidized thioredoxin  (cytosol)
   Genes: SO2415 and SO2416

72. deoxyadenylate kinase (DADK), EC 2.7.4.11
   ATP + dAMP <=> ADP + dADP  (cytosol)
   Genes: SO2018

73. nucleoside diphosphate kinase ATPdADP (NDPK8), EC 2.7.4.6
   ATP + dADP <=> ADP + dATP  (cytosol)
   Genes: SO2274

74. Nucleoside triphosphate pyrophosphorylase datp (NTPP5), EC 3.6.1.19, 3.6.1.9
   dATP + H2O => dAMP + H + Diphosphate  (cytosol)
   Genes: SO3442

75. 5 nucleotidase dAMP (NTD6), EC 3.1.3.5
   dAMP + H2O => Deoxyadenosine + Phosphate  (cytosol)
   Genes: SO2001

76. Deoxyadenosine deaminase (DADA), EC 3.5.4.4
   Deoxyadenosine + H + H2O => Deoxyinosine + Ammonium  (cytosol)
   Genes: SO4731

77. ribonucleoside diphosphate reductase GDP (RNDR2), EC 1.17.4.1
   GDP + Reduced thioredoxin => dGDP + H2O + Oxidized thioredoxin  (cytosol)
   Genes: SO2415 and SO2416

78. deoxyguanylate kinase dGMPATP (DGK1), EC 2.7.4.12, 2.7.4.13, 2.7.4.8
   ATP + dGMP <=> ADP + dGDP  (cytosol)
   Genes: SO0361

79. nucleoside diphosphate kinase ATPdGDP (NDPK5), EC 2.7.4.6
   ATP + dGDP <=> ADP + dGTP  (cytosol)
   Genes: SO2274

80. dGTPase (DGTPH), EC 3.1.5.1
   dGTP + H2O => Deoxyguanosine + Inorganic triphosphate  (cytosol)
   Genes: SO2485

81. Nucleoside triphosphate pyrophosphorylase dgtp (NTPP1), EC 3.6.1.-, 3.6.1.19, 3.6.1.9
   dGTP + H2O => dGMP + H + Diphosphate  (cytosol)
   Genes: SO0410 or SO3442

82. 5 nucleotidase dGMP (NTD8), EC 3.1.3.5
   dGMP + H2O => Deoxyguanosine + Phosphate  (cytosol)
   Genes: SO2001

83. ribonucleoside diphosphate reductase UDP (RNDR4), EC 1.17.4.1
   Reduced thioredoxin + UDP => dUDP + H2O + Oxidized thioredoxin  (cytosol)
   Genes: SO2415 and SO2416

84. ribonucleoside triphosphate reductase ATP (RNTR1), EC 1.17.4.2
   ATP + Reduced thioredoxin => dATP + H2O + Oxidized thioredoxin  (cytosol)
   Genes: SO2834

85. ribonucleoside triphosphate reductase GTP (RNTR2), EC 1.17.4.2
   GTP + Reduced thioredoxin => dGTP + H2O + Oxidized thioredoxin  (cytosol)
   Genes: SO2834

Genes: SO4731, SO2018, SO4312, SO1329, SO3778, SO2012, SO3641, SO2791, SO2617, SO2403, SO2616, SO0361, SO2485, SO2613, SO3140, SO1218, SO4250, SO2020, SO3455, SO3803, SO0807, SO2274, SO2001, SO0410, SO3442, SO1221, SO0092, SO2719, SO4133, SO4297, SO2415, SO2416, SO2834, SO1335, SO1631, SO2759